# SYT13
Organism: Homo sapiens
Identifier: Q7L8C5
Protein name: Synaptotagmin-13

Regulation collected from pathway and interaction resources:
1. AR (Androgen receptor) regulates transcription of SYT13 [HTRIdb; PMID 20610535]

Intercellular roles and location: intracellular, transmembrane